Organism: Capsicum annuum (Capsicum pepper)

Member: E3 ubiquitin-protein ligase RMA1H1, gene RMA1H1, UniProt Q6R567, EC 2.3.2.27
  S-ubiquitinyl-[E2 ubiquitin-conjugating enzyme]-L-cysteine + [acceptor protein]-L-lysine = [E2 ubiquitin-conjugating enzyme]-L-cysteine + N(6)-ubiquitinyl-[acceptor protein]-L-lysine.
  Location: Endoplasmic reticulum membrane; Single-pass type IV membrane protein

Pathway: protein ubiquitination (protein modification) in Capsicum annuum (Capsicum pepper).
